# Kisspeptin-10
Type: small molecule
Organism: Homo sapiens
Identifier: CHEBI:80307

Targets:
1. Kisspeptin-10 (small molecule) up-regulates the activity of KISS1R by chemical activation. PMID 31160049